One subsystem of iJN1463, a genome-scale metabolic model of Pseudomonas putida KT2440: 9 reactions and 9 genes.

1. GTP cyclohydrolase II (25drapp), EC 3.5.4.25
   GTP + 3 H2O -> 2,5-Diamino-6-(ribosylamino)-4-(3H)-pyrimidinone 5'-phosphate + Formate + 2 H+ + Diphosphate  (cytosol)
   Genes: ribA or ribAB-I or ribAB-II

2. Diaminohydroxyphosphoribosylaminopryrimidine deaminase (25drapp), EC 3.5.4.26
   2,5-Diamino-6-(ribosylamino)-4-(3H)-pyrimidinone 5'-phosphate + H2O + H+ -> 5-Amino-6-(5'-phosphoribosylamino)uracil + Ammonium  (cytosol)
   Genes: ribD

3. 5-amino-6-(5-phosphoribosylamino)uracil reductase, EC 1.1.1.193
   5-Amino-6-(5'-phosphoribosylamino)uracil + H+ + NADPH -> 5-Amino-6-(5'-phosphoribitylamino)uracil + NADP+  (cytosol)
   Genes: ribD

4. Pyrimidine phosphatase, EC 3.1.3.104, 3.1.3.-
   5-Amino-6-(5'-phosphoribitylamino)uracil + H2O -> 4-(1-D-Ribitylamino)-5-aminouracil + Phosphate  (cytosol)

5. Riboflavin synthase, EC 2.5.1.9, 2.5.1.78
   4-(1-D-Ribitylamino)-5-aminouracil + 3,4-dihydroxy-2-butanone 4-phosphate -> 6,7-Dimethyl-8-(1-D-ribityl)lumazine + 2 H2O + Phosphate  (cytosol)
   Genes: ribE or ribC

6. Riboflavin synthase, EC 2.5.1.9
   2 6,7-Dimethyl-8-(1-D-ribityl)lumazine -> 4-(1-D-Ribitylamino)-5-aminouracil + Riboflavin  (cytosol)
   Genes: ribH

7. Riboflavin kinase, EC 2.7.1.26
   ATP + Riboflavin -> ADP + FMN + H+  (cytosol)
   Genes: ribF

8. FMN adenylyltransferase, EC 2.7.7.2
   ATP + FMN + H+ -> FAD + Diphosphate  (cytosol)
   Genes: ribF

9. 3,4-Dihydroxy-2-butanone-4-phosphate synthase, EC 4.1.99.12
   D-Ribulose 5-phosphate -> 3,4-dihydroxy-2-butanone 4-phosphate + Formate + H+  (cytosol)
   Genes: ribAB-II or ribB or ribAB-I

Genes: ribD, ribF, ribA, ribAB-I, ribAB-II, ribE, ribC, ribH, ribB

Subsystem: Cofactor and Prosthetic Group Biosynthesis, Riboflavin Metabolism